Olfr610 (MGI:MGI:3030444)
GO-CAM causal activity model. Organism: Mus musculus.

Annotated activities:
- Or51ag1 acts causally upstream of or within sensory perception of smell [sequence alignment: PMID 14611657]
- Or51ag1 acts causally upstream of or within G protein-coupled receptor signaling pathway [sequence alignment: PMID 14611657]
- Or51ag1 has olfactory receptor activity [sequence alignment: PMID 14611657]
Other statements:
- Or51ag1 (located in membrane) [sequence alignment: PMID 14611657]